Slc28a3 (MGI:MGI:2137361)
Organism: Mus musculus
Type: Gene Ontology causal activity model

Annotated activities:
- Slc28a3 acts causally upstream of or within pyrimidine nucleoside transport [direct assay: PMID 11032837]
- Slc28a3 acts causally upstream of or within purine nucleoside transmembrane transport [direct assay: PMID 11032837]
- Slc28a3 has purine-specific nucleoside:sodium symporter activity [direct assay: PMID 11032837]
- Slc28a3 has pyrimidine- and adenosine-specific:sodium symporter activity [direct assay: PMID 11032837]
Other statements:
- Slc28a3 (located in plasma membrane) [sequence similarity: PMID 11032837]